GPR15
Class: G protein-coupled receptor
Family: Class A Orphans with emerging pharmacology
Genes: human GPR15; mouse Gpr15; rat Gpr15

Ligands:
GPR15L [GPR15LG] (agonist; pEC50 5.8; human; PMID 28900043)
GPR15L (71-81) [GPR15LG] (agonist; pEC50 6.8; human; PMID 31675498)